Candidate Homo sapiens genes, from OCR of the figure and alias matching: CD36, TLR4, MYD88

Caption: Coupling of toxic and pro-inflammatory lipids and innate immune response. Accumulation of toxic lipid classes causes deterioration of metabolic regulation, and the effects of such lipids converge on inflammatory and stress pathways. Saturated fatty acids such as palmitate have been extensively studied for their effects in increasing inflammation and inhibiting insulin action. Palmitate is taken up by the cells via FATPs, and is involved in upregulation of cytosolic snoRNAs, which are implicated in ER stress. PKR is a potential kinase that links palmitate-mediated snoRNA upregulation to ER stress induction. PKR also activates inflammasomes and JNK, and promotes AP-1-mediated inflammatory gene expression. Lipotoxicity can also lead to ROS production from mitochondria, which is linked to inflammasome activation. Palmitate directly contributes to the synthesis of DAGs and ceramides. DAGs activate stress kinases, PKCs, and the NFκB pathway; ceramides activate JNK signaling; and both DAGs and ceramides cause insulin resistance via inhibition of IRS1 and AKT, respectively, downstream of insulin receptor (IR). Palmitate can also activate TLR4 signaling, which leads to activation of inflammasomes and induction of inflammatory gene transcription factors interferon regulatory factor (IRF), NFκB, and AP-1. Cholesterol is taken up by the cells via scavenger receptors (e.g., CD36). Accumulation of oxidized cholesterol or cholesterol crystals also leads to induction of TLR4, PKR, and stress kinase (JNK and p38) signaling or inflammasome activation and pro-inflammatory gene expression, which are central players in atherosclerosis progression.
Paper: Lipid signaling and lipotoxicity in metaflammation: indications for metabolic disease pathogenesis and treatment. Meric Erikci Ertunc, et al. J Lipid Res. 2016 Dec;57(12):2099-2114. PMC5321214, F1
Pathway figure: Coupling of toxic and pro-inflammatory lipids and innate immune response
